IMPA2
Organism: Homo sapiens
Identifier: O14732
Protein name: Inositol monophosphatase 2

Regulation collected from pathway and interaction resources:
1. AR (Androgen receptor) regulates transcription of IMPA2 [HTRIdb; PMID 20610535]
2. MYC (Myc proto-oncogene protein) induces transcription of IMPA2 [DoRothEA-A, HTRI, HTRIdb, RegNetwork, TRED, DoRothEA confidence A; PMID 12695333]
3. Binding partners, no direction known: HERPUD1 [HPRD, SPIKE; PMID 16169070, 16713569]; IMPA1 [HINT, HuRI, IntAct; PMID 35271311, 25416956]; UBA3 [HuRI, IntAct; PMID 25416956, 32296183]

Intercellular roles and location: intracellular, receptor